MNXR167224: reaction in the MetaNetX namespace

Reaction: (6Z,9Z,12Z,15Z)-octadecatetraenoyl-CoA (MNXM1103967) + A (MNXM35) + 2 H2O (WATER) = (9Z,12Z,15Z)-octadecatrienoyl-CoA (MNXM1104785) + AH2 (MNXM1105763) + O2 (MNXM735438)
Not balanced or not checked.

The same reaction in each source database:
- Rhea 36895: (9Z,12Z,15Z)-octadecatrienoyl-CoA + AH2 + O2 = (6Z,9Z,12Z,15Z)-octadecatetraenoyl-CoA + A + 2 H2O
